Pathway: pyrroloquinoline quinone biosynthesis
Organism: Pseudomonas syringae pv. tomato (strain ATCC BAA-871 / DC3000)

Class: Cofactor biosynthesis

Member: Coenzyme PQQ synthesis protein A, gene pqqA (PSPTO_0513), UniProt Q88A80
  Function: Required for coenzyme pyrroloquinoline quinone (PQQ) biosynthesis. PQQ is probably formed by cross-linking a specific glutamate to a specific tyrosine residue and excising these residues from the peptide (By similarity).
Member: Coenzyme PQQ synthesis protein B, gene pqqB (PSPTO_0512), UniProt Q88A81
  Function: May be involved in the transport of PQQ or its precursor to the periplasm.
  Evidence for the pathway: by sequence model
Member: Pyrroloquinoline-quinone synthase, gene pqqC (PSPTO_0511), UniProt Q88A82, EC 1.3.3.11
  6-(2-amino-2-carboxyethyl)-7,8-dioxo-1,2,3,4,7,8-hexahydroquinoline-2,4-dicarboxylate + 3 O2 = pyrroloquinoline quinone + 2 H2O2 + 2 H2O + H(+) [RHEA:10692]
  Evidence for the pathway: by sequence model
Member: PqqA binding protein, gene pqqD (PSPTO_0510), UniProt Q88A83
  Function: Functions as a PqqA binding protein and presents PqqA to PqqE, in the pyrroloquinoline quinone (PQQ) biosynthetic pathway.
  Evidence for the pathway: by sequence model
Member: PqqA peptide cyclase, gene pqqE (PSPTO_0509), UniProt Q88A84, EC 1.21.98.4
  [PQQ precursor protein] + S-adenosyl-L-methionine = E-Y cross-linked-[PQQ precursor protein] + 5'-deoxyadenosine + L-methionine + H(+) [RHEA:56836]
  Cofactors: [4Fe-4S] cluster
  Evidence for the pathway: by sequence model
Member: Coenzyme PQQ synthesis protein F, gene pqqF (PSPTO_0514), UniProt Q88A79, EC 3.4.24.-
  Cofactors: Zn(2+)
  Function: Required for coenzyme pyrroloquinoline quinone (PQQ) biosynthesis. It is thought that this protein is a protease that cleaves peptides bond in a small peptide (gene pqqA), providing the glutamate and tyrosine residues which are necessary for the synthesis of PQQ (By similarity).
